A compound

## Properties
- Formula: C7H5Cl3O
- Exact mass: 209.9406
- Mol weight: 211.47

## Reactions
- S-Adenosyl-L-methionine + 2,4,6-Trichlorophenol <=> S-Adenosyl-L-homocysteine + this compound (R05754, EC 2.1.1.136)

Name of this compound: 2,4.6-Trichloroanisole
KEGG compound C11510

## Cross-references
- CAS: 87-40-1
- PubChem: 13680
- ChEBI: 19333
- NIKKAJI: J4.277C
